Data on one enzyme class from the literature (BRENDA) (part 8 of 15)
Reaction: beta-D-glucopyranosyl-(1-3)-beta-D-glucopyranosyl-(1-3)-beta-D-glucopyranosyl-(1-4)-beta-D-glucopyranosyl-(1-3)-beta-D-glucopyranose + 4 H2O = 5 beta-D-glucopyranose

Specific activity (continued):
- 8478 µmol/min/mg (truncated enzyme); Fibrobacter succinogenes [Tsai 2008a]
- 85.3 µmol/min/mg (purified recombinant enzyme, pH 6.5, 60°C, substrate barley beta-glucan); uncultured Paecilomyces [Ali 2019]
- 851 µmol/min/mg (native enzyme, substrate lichenan, pH 6.0, 50°C); Bacillus amyloliquefaciens [Sun 2011]
- 8726 µmol/min/mg (mutant W203F); Fibrobacter succinogenes [Lin 2009]
- 8726 µmol/min/mg (pH 6.0, mutant W203F); Fibrobacter succinogenes [Cheng 2002]
- 916 µmol/min/mg (pH 6.0, mutant W112F); Fibrobacter succinogenes [Cheng 2002]
- 9225 µmol/min/mg (purified native enzyme, pH 6.0, 65°C, substrate lichenan); Thermoascus aurantiacus [Yan 2018]
- 9263 µmol/min/mg (mutant W203Y, expressed in Escherichia coli, pH 5.0, 50°C); Fibrobacter succinogenes [Huang 2012]
- 969 µmol/min/mg (mutant G207-); Fibrobacter succinogenes [Lin 2009]
- 9967 µmol/min/mg (mutant V18Y/W203Y, expressed in Escherichia coli, pH 5.0, 50°C); Fibrobacter succinogenes [Huang 2012]

Function:
- Glu56, Asp58 and Glu60 residues located in the active site cavity of the enzyme play key roles in enzyme catalysis, functioning as general acid-base residues, structure and functional relationships of Fsbeta-glucanase; Fibrobacter succinogenes [Liu 2012]
- N-terminal amino acid sequences of isozymes EG1 and EG2 are GAAPIKKGTTKLN and DINGGGATLPQK, respectively; Bacillus licheniformis [Chaari 2012]
- both the loss of the signal peptide (29 amino acids) and the addition of the His-tag to the peptide backbone do not affect the specific activity of linear enzyme; Bacillus licheniformis [van Lieshout 2012]
- in silico analysis and structure homology modelling of the enzyme's catalytic domain, LicBM3, secondary structure; Acetivibrio thermocellus [Tyurin 2015]
- involvement of Glu269 in the catalytic machinery of the enzyme; Zobellia galactanivorans [Labourel 2014]
- molecular structure modeling and analysis; Paecilomyces sp. 'thermophila' [Jia 2012]
- residues 424-460 from the carbohydrate-binding domain, CBM1 domain; Aspergillus fumigatus [Bernardi 2018]
- the enzyme adopts a typical beta-jellyroll fold with a curved surface and the concave face forms an extended ligand binding cleft. Both catalytic residues E113 and E118 are embedded in the strand beta9. The ligand binding cleft is formed by the inner beta-sheets, four associated loops and one alpha-helix, which connect the strands beta2 to beta3 (residues 20-29), beta8 to beta9 (105-112), beta11 to beta12 (150164) and beta16 to alpha6 (250-260). The outer beta-sheets did not involve in the active site formation but might play a structural role in overall folding. Existence of a detailed interaction network in the active site and the intermediate-like configuration, overview; Paecilomyces sp. 'thermophila', Paecilomyces sp. (in: Eurotiomycetes) [Cheng 2014a]
- the enzyme amino acid sequence shares a conserved motif EIDIEF. The predicted three-dimensional homology model of the enzyme shows the presence of catalytic residues Glu105, Glu109, and Asp107, single disulfide bridge between Cys32 and Cys61 and three calcium binding site residues Pro9, Gly45 and Asp207. Molecular modelling and molecular dynamics simulation studies reveal that the absence of calcium ion fluctuate the active site residues which are responsible for thermostability. Molecular three-dimensional model of the enzyme with bound Ca2+, overview; Bacillus subtilis [Masilamani 2013]
- the enzyme has an endo-1,3-1,4-beta-glucanase domain; uncultured Paecilomyces [Ali 2019]
- the putative catalytic residues are Asp147, Asp150 and Glu517; uncultured bacterium [Schroeder 2018]
- the two glutamic acids in the EIDIEF motif are key residues involved in the hydrolytic activity; Bacillus subtilis [Furtado 2013]
- three-dimensional structure modelling; Bacillus amyloliquefaciens [Niu 2014]
- evolution (beta-1,3-1,4-glucanases from various microorganisms and plants belong to glycoside hydrolase families 16 and 17, respectively); Acetivibrio thermocellus [Zhang 2014]
- evolution (the beta-1,3-1,4-glucanases are family-16 glycosyl hydrolases that hydrolyze 1,4-beta-D-glycosidic linkages in beta-D-glucans containing mixed 1,3 and 1,4 linkages, which are abundant polysaccharide components found in the cell walls of grasses and the endosperm of cereals); Bacillus subtilis [Furtado 2013]
- evolution (the enzyme belongs to the glycohydrolase family GH16); Zobellia galactanivorans [Labourel 2014]
- evolution (the enzyme belongs to the glycosyl hydrolase family 7, GH7); Aspergillus fumigatus [Bernardi 2018]
- evolution (the enzyme belongs to the glycosyl hydrolase family 8 containing the amino acid sequence ATDGDLDIAYALLLASLQW); uncultured microorganism [Kim 2014]
- evolution (the enzyme belongs to the theme C glycoside hydrolase family 9, GH9. Theme C glucanases exhibit an N-terminal Ig domain); uncultured bacterium [Schroeder 2018]
- evolution (the enzyme is a member of the glycosylhydrolase faamily GH16); Rhizomucor miehei [Tang 2012]
- evolution (the enzyme is a member of the glycosylhydrolase family GH16 containing the conserved motif EIDIEF and signal peptide); Paenibacillus sp. [Cheng 2014b]
- evolution (the presence of expansion and several predicted secondary structures in the 3' untranslated regions of genes bglA16 and bglM2 suggest that these two genes were duplicated recently, whereas genes bglA13 and bglA16, which contain very short 3'UTRs, were replicated earlier. The activities and some characteristics of enzymes have changed during the horizontal gene transfer event. Duplicated beta-glucanase genes bglA16 and bglM2 increase the reaction efficiency of beta-glucanases and suggest that the catalytic efficiency of beta-glucanase is likely to be a criterion determining the evolutionary fate of duplicate forms in Neocallimastix patriciarum J11); Neocallimastix patriciarum [Hung 2012]
- physiological function (Streptomyces lydicus A01 expressing the enzyme shows substantially high glucanase activity, and has similar natamycin production and chitinase activity as the wild-type strain A01. Compared to the wild-type strain A01, the antifungal effects of Streptomyces lydicus AG01 on Botrytis cinerea, including inhibition of spore germination and mycelial growth, are highly improved. This is likely attributed to the heterologous expression of glucanase, which acts synergistically with natamycin and chitinase to increase the antifungal activity of the strain); Paenibacillus polymyxa [Li 2015]
- physiological function (fibrolytic enzyme which plays an important role in the hydrolysis of polysaccharide components. It is responsible for precisely hydrolyzing beta-1,4-glycosidic bonds adjacent to the beta-1,3-linkages in lichenan or mixed-linked beta-D-glucans, yielding mainly cellotriose, cellotetraose and cellopentaose); Fibrobacter succinogenes [Liu 2012]
- physiological function (overexpression of barley (1->3,1->4)-beta-glucanase isoenzyme EII under the control of a promoter of barley D-Hordein gene Hor3-1 in barley cultivar Golden Promise. The T2 generation of transgenic lines shows increased activity of glucanase in grains. Total beta-glucan content is reduced by more than 95.73% in transgenic grains compared with the wild-type control. Overexpression leads to an increase in 1000-grain weight, which might be due to elevated amounts of starch in the grain); Hordeum vulgare [Han 2017]
- physiological function (the enzyme protects plants against pathogenic fungi); Bacillus velezensis [Goldenkova-Pavlova 2018]

Expression:
- up-regulated (substrate sugarcane exploded bagasse (SEB), induces Af-egl7 by 2500fold); Aspergillus fumigatus [Bernardi 2018]
- up-regulated (the expression of endo-(1,3;1,4)-beta-glucanase is upregulated in response to wounding, methyl jasmonate, abscisic acid and ethephon in rice seedlings); Oryza sativa [Akiyama 2009]
- up-regulated (the expression of endo-(1,3;1,4)-beta-glucanase is upregulated in response to wounding, methyl jasmonate, abscisic acid and ethephon in rice seedlings. The increase in the leaf elongation rate of rice seedlings treated under mechanical wounding is concomitant with an increase in OsEGL1 expression levels in seedling leaves, overview); Oryza sativa Japonica Group [Akiyama 2009]

Localisation:
- the enzyme contains a signal peptide; uncultured microorganism [Kim 2014]
- the wild-type enzyme contains a signal peptide; Bacillus licheniformis [van Lieshout 2012]
- cell wall (of leaf); Hordeum vulgare [Roulin 2002]
- cytoplasm; Brevibacillus brevis [Louw 1993]
- extracellular; Bacillus sp. (in: Bacteria), Brevibacillus brevis, Bacillus subtilis, Aspergillus niger, Rhizomucor miehei, Paecilomyces sp. 'thermophila', Penicillium sp. 'occitanis', Bacillus pumilus, Paenibacillus polymyxa [Borriss 1981a, Louw 1993, Apiraksakorn 2008, Kim 2013, Elgharbi 2013, Tang 2012, Jia 2012, Chaari 2014, Elgharbi 2017, Yuan 2020]
- extracellular (N-terminal signal peptide at residues 1-20 (MDSKRGVVAAVLALLPLVSA), enzyme Af-EGL7 is secreted); Aspergillus fumigatus [Bernardi 2018]
- extracellular (enzyme NFEg16A has a signal peptide); uncultured Paecilomyces [Ali 2019]
- extracellular (recombinant enzyme expressed in Escherichia coli); Orpinomyces sp. [Chen 1997]
- extracellular (the enzyme is secreted); Thermoascus aurantiacus [Yan 2018]
- periplasmic space; Orpinomyces sp., Brevibacillus brevis [Chen 1997, Louw 1993]

Source tissue:
- high-level extracellular enzyme production of 6230 U/mL on oat flour at 3% w/v as a carbon source at 50 °C; Rhizomucor miehei [Tang 2012]
- isolated from rumen from a yak rumen metagenomic library, chinese yak, Bos grunniens; uncultured microorganism [Chang 2011]
- optimization of production of beta-glucanase with barley flour as the sole carbon source; Aspergillus niger [Elgharbi 2013]
- solid state fermentation on oatmeal; Rhizomucor miehei [Chaari 2019]
- solid state fermentation on wheat bran; Trichoderma reesei [Chaari 2019]
- strain Pol6 produces high level of extracellular lichenase when grown in a medium containing oat flour (2%, w/v) at 30°C for 7 days. Highest lichenases activity is obtained on the cellulose (50 U/ml) and oat flour (45 U/ml) as a carbon sources; Penicillium sp. 'occitanis' [Chaari 2014]
- submerged fermentation with 0.5% chitin; Rhizopus microsporus var. microsporus [Chaari 2019]
- submerged fermentation with 2% wheat bran/beet pulp (ratio 1:1); Rasamsonia emersonii [Chaari 2019]
- submerged fermentation with 2.5% corncob; Malbranchea cinnamomea [Chaari 2019]
- submerged fermentation with 3% oat flour; Rhizomucor miehei [Chaari 2019]
- submerged fermentation with 5% corncob; Paecilomyces sp. 'thermophila' [Chaari 2019]
- the optimum temperature for the fungal growth is 28°C, the fungus does not grow above 42°C; Laetiporus sulphureus [Hong 2009]
- aleurone layer (isoenzyme II is synthesized exclusively in the aleurone layer, isoenzyme III is detected in scutellum and aleurone layer); Hordeum vulgare [Stuart 1986]
- commercial preparation (recombinant enzyme); Bacillus subtilis [Kiemle 2014]
- culture fluid; Bacillus velezensis [Niu 2016a]
- culture medium; Bacillus sp. (in: Bacteria) [Borriss 1981a]
- culture medium (recombinant enzyme expressed in E. coli); Orpinomyces sp. [Chen 1997]
- culture supernatant; Bacillus subtilis [Apiraksakorn 2008]
- leaf; Hordeum vulgare [Roulin 2002]
- leaf (enzyme level increases with leaf development and decreases with leaf aging, depletion of sugars results in increase of enzyme protein and activity, elevated carbohydrate contents causes a rapid decrease in enzyme abundance); Triticum aestivum [Roulin 2001]
- leaf second leaf, enzyme protein increases upon incubation in the dark and disappears upon illumination or feeding with sucrose; Triticum aestivum [Walti 2002]
- mycelium (solid state fermentation on rice straw); Aspergillus terreus [Chaari 2019]
- mycelium (submerged culture, optimization of enzyme production, under optimized conditions viz. 5% w/v corncob as carbon source, 1% w/v peptone as nitrogen source, initial pH of 5.0, 1% w/v of Tween 40, cultivation temperature of 50°C, and incubation time of 7 d, the highest beta-1,3-1,4-glucanase activity of 3741 U/ml is obtained); Thermoascus aurantiacus [Yan 2018]
- mycelium (submerged fermentation with 1.4g/l barley flour); Rasamsonia emersonii [Chaari 2019]
- mycelium (submerged fermentation with 2% oat flour); Penicillium sp. 'occitanis' [Chaari 2019]
- mycelium (submerged fermentation with 8% barley flour); Aspergillus niger [Chaari 2019]
- root (gene OsEGL1 is expressed in seedling, and young and adult plant roots); Oryza sativa Japonica Group [Akiyama 2009]
- scutellum (isoenzyme I is synthesized predominantly in the scutellum, isoenzyme III is detected in scutellum and aleurone layer); Hordeum vulgare [Stuart 1986]
- seed (germinated); Triticum aestivum [Lai 1993]
- seedling; Oryza sativa Japonica Group, Oryza sativa [Akiyama 2009]
- seedling (transfer from antural light/dark cycle into darkness induces eisozyme EI); Hordeum vulgare [Roulin 2002]

Post-translational modification:
- glycoprotein (enzyme I contains 0.7% carbohydrate of which three residues are probably N-acetylglucosamine, enzyme II contains 3.6% carbohydrate); Hordeum vulgare [Woodward 1982]
- glycoprotein (expressed in Pichia pastoris); Fibrobacter succinogenes [Wen 2005]
- glycoprotein (the enzyme contains two possible N-glycosylation sites at 72 (NKT) and 275 (NPT), respectively); Rhizomucor miehei [Tang 2012]
- glycoprotein (the enzyme has four potential N-glycosylation sites (N96, N201, N205, and N379) that are highly conserved among GH7 endoglucanases from other Aspergillus species); Aspergillus fumigatus [Bernardi 2018]
- no glycoprotein (five potential N-glycosylation site Asn-Xaa-Thr/Ser-Zaa, where Zaa is not Pro, are found. Endo H treatment decreases molecular mass from 60000-80000 to 48000, SDS-PAGE); Bispora sp. [Luo 2010]
- no glycoprotein (no N-glycosylation sites present in the protein, Endo H treatment does not result in a protein band shift); Paecilomyces sp. 'thermophila' [Hua 2010]
- proteolytic modification (a N-terminal signal peptide of 29 amino residues is cleaved from the enzyme secreted from Orpinomyces whereas 21 amino acid residues of the signal peptide are removed when the enzyme is produced by E. coli); Orpinomyces sp. [Chen 1997]
- proteolytic modification (presence of an N-terminal signal peptide at residues 1-9); Bispora sp. [Luo 2010]
- proteolytic modification (sequence contains a signal peptide of 31 amino acids); Paenibacillus sp. [Na 2015]

Variants:
- UV irradiation leads to mutants TC2 and TC5 with increased activity against barley beta-glucan during growth on solka floc; Rasamsonia emersonii [McCarthy 2005]
- construction of a chimeric bifunctional laccase/beta-1,3-1,4-glucanase mutant enzyme by insertion fusion of the bglS and cotA genes, protein CotA, UniProt ID P07788, the approximation of the two catalytic domains in the chimeric enzyme, and the formation of an inter-domain interface increase catalytic activities,molecular dynamics simulations, overview. The laccase efficiency with substrate 2,2'-azinobis (3-ethylbenzthiazoline-6-sulfonic acid) is higher in the chimera, while the glucanase activity with lichenan shows a Kcat/KM value increased by 26%, a lower Km anf kcat. The beta-1,3-1,4-glucanase hydrolyzes plant cell wall beta-glucans, and the copper-dependent oxidase laccase catalyzes the oxidation of aromatic compounds with simultaneous reduction of oxygen to water. The mutant chimeric enzyme shows synergistic sugar release from milled sugarcane bagasse; Bacillus subtilis [Furtado 2013]
- construction of a fusion gene, encoding beta-1,3-1,4-glucanase both from Bacillus amyloliquefaciens and Clostridium thermocellum, via end-to-end fusion and expression in Escherichia coli. The catalytic efficiency of the fusion enzyme for oat beta-glucan is 2.7- and 20fold higher than that of the parental Bacillus amyloliquefaciens and Clostridium thermocellum enzymes, respectively, and the fusion enzyme can retain more than 50% of activity following incubation at 80°C for 30 min, whereas the residual activities of Bacillus amyloliquefaciens and Clostridium thermocellum enzymes are both less than 30%; Bacillus amyloliquefaciens, Acetivibrio thermocellus [Sun 2011]
- construction of diverse enzyme truncation mutants for domain functional analysis, overview; Acetivibrio thermocellus [Niu 2010]
- construction of hybrid beta-glucanase enzyme H1 which contains the 107 amino-terminal residues of mature Bacillus amyloliquefaciens beta-glucanase and the 107 carboxyl-terminal amino acid residues of Bacillus beta-glucanase. Hybrid enzyme H2 consists of the 105 amino-terminal residues from the Bacillus macerans enzyme and the carboxyl-terminal 107 amino acids from Bacillus amyloliquefaciens. Hybrid enzyme H1 exhibits increased thermostability especially in an acidic environment compared to both parental enzymes. Hybrid enzyme H2 is more thermolabile than the naturally occuring beta-glucanases; Bacillus amyloliquefaciens, Paenibacillus macerans [Borriss 1989]
- construction of hybrid genes encoding circularly permutated lichenase variants with integrated small peptides, i.e. NC-L-53, NC-L-99, NC-L-53-99, and NC-L-140, method overview. Generation of a thermostable lichenase gene variant encoding only the enzyme's catalytic domain LicBM3. Thermostabilities of the mutant constructs, overview; Acetivibrio thermocellus [Tyurin 2015]
- construction of mutants based on catalytic domain, residues 1-243, with higher thermostability and specific activity; Fibrobacter succinogenes [Huang 2012]
- covalent linkage between the N- and C-termini of a polypeptide chain to create circular variants of the enzyme by an intein-driven protein splicing approach, method, overview. Two circular variants, LicAC1 and LicA-C2, which have connecting loops of 20 and 14 amino acids, respectively, show catalytic activities that are approximately two and three times higher, respectively, compared to that of the linear LicA, LicA-L1. Also the thermal stability of the circular variants is significantly increased compared to the linear form. The circular proteins contain a thrombin recognition site and can be linearized by cleavage with thrombin; Bacillus licheniformis [van Lieshout 2012]
- deletion of the N-terminal sequence up to residue Ser38. The mutant is devoid of the helix-turn motif interacting with residues of the substrate-binding cleft at the level of subsite -3. The mutation uncovers the enzyme cleft at the -3 subsite and turns the enzyme into an endo-beta(1,4)-glucanase; Saccharophagus degradans [Lafond 2016]
- end-to-end fusion; Paenibacillus macerans [Goldenkova-Pavlova 2018]
- end-to-end fusion by cyclization with SpyTag/SpyCatcher, and oligomerization by Foldon; Bacillus subtilis [Goldenkova-Pavlova 2018]
- end-to-end fusion, circular permutation, domain insertion; Acetivibrio thermocellus [Goldenkova-Pavlova 2018]
- end-to-end fusion, site-directed mutagenesis; Fibrobacter succinogenes [Goldenkova-Pavlova 2018]
- engineering of dual-functional hybrid glucanases from a truncated and mutated 1,3-1,4-beta-D-glucanase gene TFsW203F from Fibrobacter succinogenes, and a 1,3-beta-D-glucanase gene TmLam from hyperthermophilic Thermotoga maritima used as target enzymes, by ligating substrate-binding domains (TmB1 and TmB2) and the catalytic domain (TmLamCD) of TmLam to the N- or C-terminus of TFsW203F to create four hybrid enzymes, TmB1-TFsW203F, TFsW203F-TmB2, TmB1-TFsW203F-TmB2 and TFsW203F-TmLamCD, creation of desirable hybrid enzymes with economic benefits for industrial applications. Improved thermal tolerance of the hybrid enzyme TFsW203FTmLamCD, fluorescence and circular dichroism spectrometric analyses, overview. Kinetic properties of parental TFsW203F and mutant hybrid glucanases; Fibrobacter succinogenes [Liu 2012]
- generation of transgenic Nicotiana tabacum plants expressing LicB from Clostridium thermocellum, no altered phenotype, overview. Expression of bacterial beta-1,3-1,4-glucanase gene exerts no significant influence on tobacco plant metabolism, while the expression of bacterial beta-1,3-glucanase affects plant metabolism only at early stages of growth and development. By contrast, the expression of bacterial beta-1,4-glucanase has a significant effect on transgenic tobacco plant metabolism; Acetivibrio thermocellus [Abdeev 2009]
- hybrid enzymes containing 16, 36, 78, or 152 amino acid N-terminal sequence derived from Bacillus amyloliquefaciens 1,3-1,4-beta-D-glucan glucanohydrolase followed by a C-terminal segment derived from Bacillus macerans 1,3-1,4-beta-D-glucan glucanohydrolase, expression in Escherichia coli; Bacillus amyloliquefaciens, Paenibacillus macerans [Olsen 1991]
- kinetic and thermostability analysis of the mutant enzymes, overview; Fibrobacter succinogenes [Huang 2012]
- modifying five (out of 12) epsilon-amino groups in lysine residues with nitrous acid improves thermostablility and enzymatic activity of the enzyme, optimizing the condition of chemical modification, overview. Compared to the wild-type enzyme, the optimally-modified enzyme has higher specific activity and T50 value, which are 3370 U/mg and 70°C, respectively. Its half-life values at 50 and 60°C are extended and reach 58.5 and 49.5 min, respectively; Bacillus amyloliquefaciens [Niu 2014]
- protein-engineered, thermostable (1,3-1,4)-beta-glucanase: the codons for hybrid H(A12-M)DELTAY13 are modified to match those of the gene encoding barley (1,3-1,4)-beta-glucanase isoenzyme EII; Hordeum vulgare [Jensen 1996]
- rational design of disulfide bonds in the enzyme by site-directed mutagenesis; Bacillus tequilensis [Goldenkova-Pavlova 2018]
- screening of the random mutant library, mutations D56G, D221G, and C263S have only minor effects on specific activity and pH stability; Paecilomyces sp. 'thermophila' [Jia 2012]
- subsite +1 mutants, kinetic analysis; Bacillus sp. (in: Bacteria) [Planas 2003]
- the truncated gene product, devoid of cellulose-binding domain, shows 60% of activity and binds to avicel; Bacillus subtilis [Jung 2010]
- truncated form of enzyme containing the catalytic domain from amino acid 1-258, higher thermal stability and enzymatic activity than wild type protein, crystal structure; Fibrobacter succinogenes [Tsai 2003]

Enzyme: EC 3.2.1.73: licheninase.

References:
[Stuart 1986] Stuart, I.M.; Loi, L.; Fincher, G.B. Development of (1->3,1->4)-beta-D-glucan endohydrolase isoenzymes in isolated scutella and aleurone layers of barley (Hordeum vulgare) (1986), Plant Physiol., 80, 310-314.
[Woodward 1982] Woodward, J.R.; Fincher, G.B. Purification and chemical properties of two 1,3;1,4-beta-glucan endohydrolases from germinating barley (1982), Eur. J. Biochem., 121, 663-669.
[Borriss 1981a] Borriss, R. Purification and characterization of an extracellular beta-glucanase from Bacillus IMET B 376 (1981), Z. Allg. Mikrobiol., 21, 7-17.
[Borriss 1989] Borriss, R.; Olsen, O.; Thomsen, K.K.; von Wettstein, D. Hybrid Bacillus endo-(1-3,1-4)-beta-glucanases: construction of recombinant genes and molecular properties of the gene products (1989), Carlsberg Res. Commun., 54, 41-54.
[Chen 1997] Chen, H.; Li, X.L.; Ljungdahl, L.G. Sequencing of a 1,3-1,4-beta-D-glucanase (lichenase) from the anaerobic fungus Orpinomyces strain PC-2: properties of the enzyme expressed in Escherichia coli and evidence that the gene has a bacterial origin (1997), J. Bacteriol., 179, 6028-6034.
[Jensen 1996] Jensen, L.G.; Olsen, O.; Kops, O.; Wolf, N.; Thomsen, K.K.; von Wettstein, D. Transgenic barley expressing a protein-engineered, thermostable (1,3-1,4)-beta-glucanase during germination (1996), Proc. Natl. Acad. Sci. USA, 93, 3487-3491.
[Lai 1993] Lai, D.M.L.; Hoj, P.B.; Fincher, G.B. Purification and characterization of (1->3,1->4)-beta-glucan endohydrolases from germinated wheat (Triticum aestivum) (1993), Plant Mol. Biol., 22, 847-859.
[Louw 1993] Louw, M.E.; Reid, S.J. Characterization, cloning and sequencing of a thermostable endo-(1,3-1,4)beta-glucanase-encoding gene from an alkalophilic Bacillus brevis (1993), Appl. Microbiol. Biotechnol., 38, 507-513.
[Olsen 1991] Olsen, O.; Borrisss, R.; Simon, O.; Thomsen, K.K. Hybrid Bacillus (1-3,1-4)-beta-glucanases: engineering thermostable enzymes by construction of hybrid genes (1991), Mol. Gen. Genet., 225, 177-185.
[Planas 2003] Planas, A.; Nieto, J.; Abel, M.; Segade, A. Unusual role of the 2-OH group of oligosaccharide substrates in the mechanism of Bacillus 1,3-1,4-beta-glucanase (2003), Biocatal. Biotransform., 21, 223-231.
[Cheng 2002] Cheng, H.L.; Tsai, L.C.; Lin, S.S.; Yuan, H.S.; Yang, N.S.; Lee, S.H.; Shyur, L.F. Mutagenesis of Trp(54) and Trp(203) residues on Fibrobacter succinogenes 1,3-1,4-beta-D-glucanase significantly affects catalytic activities of the enzyme (2002), Biochemistry, 41, 8759-8766.
[Roulin 2001] Roulin, S.; Feller, U. Reversible accumulation of (1-3, 1-4)-beta-glucan endohydrolase in wheat leaves under sugar depletion (2001), J. Exp. Bot., 52, 2323-2332.
[Tsai 2003] Tsai, L.C.; Shyur, L.F.; Lee, S.H.; Lin, S.S.; Yuan, H.S. Crystal structure of a natural circularly permuted jellyroll protein: 1,3-1,4-beta-D-glucanase from Fibrobacter succinogenes (2003), J. Mol. Biol., 330, 607-620.
[Walti 2002] Walti, M.; Roulin, S.; Feller, U. Effects of pH, light and temperature on (1-3,1-4)-beta-glucanase stability in wheat leaves (2002), Plant Physiol. Biochem., 40, 363-371.
[Roulin 2002] Roulin, S.; Buchala, A.J.; Fincher, G.B. Induction of (1-3,1-4)-beta-D-glucan hydrolases in leaves of dark-incubated barley seedlings (2002), Planta, 215, 51-59.
[Wen 2005] Wen, T.N.; Chen, J.L.; Lee, S.H.; Yang, N.S.; Shyur, L.F. A truncated Fibrobacter succinogenes 1,3-1,4-beta-D-glucanase with improved enzymatic activity and thermotolerance (2005), Biochemistry, 44, 9197-9205.
[McCarthy 2005] McCarthy, T.C.; Lalor, E.; Hanniffy, O.; Savage, A.V.; Tuohy, M.G. Comparison of wild-type and UV-mutant beta-glucanase-producing strains of Talaromyces emersonii with potential in brewing applications (2005), J. Ind. Microbiol. Biotechnol., 32, 125-134.
[Tsai 2008a] Tsai, L.C.; Huang, H.C.; Hsiao, C.H.; Chiang, Y.N.; Shyur, L.F.; Lin, Y.S.; Lee, S.H. Mutational and structural studies of the active-site residues in truncated Fibrobacter succinogenes1,3-1,4-beta-D-glucanase (2008), Acta Crystallogr. Sect. D, 64, 1259-1266.
[Apiraksakorn 2008] Apiraksakorn, J.; Nitisinprasert, S.; Levin, R.E. Grass degrading beta-1,3-1,4-D-glucanases from Bacillus subtilis GN156: purification and characterization of glucanase J1 and pJ2 possessing extremely acidic pI (2008), Appl. Biochem. Biotechnol., 149, 53-66.
[Lin 2009] Lin, Y.S.; Tsai, L.C.; Lee, S.H.; Yuan, H.S.; Shyur, L.F. Structural and catalytic roles of residues located in beta13 strand and the following beta - turn loop in Fibrobacter succinogenes 1,3-1,4-beta-D-glucanase (2009), Biochim. Biophys. Acta, 1790, 231-239.
[Luo 2010] Luo, H.; Yang, J.; Yang, P.; Li, J.; Huang, H.; Shi, P.; Bai, Y.; Wang, Y.; Fan, Y.; Yao, B. Gene cloning and expression of a new acidic family 7 endo-beta-1,3-1,4-glucanase from the acidophilic fungus Bispora sp. MEY-1 (2010), Appl. Microbiol. Biotechnol., 85, 1015-1023.
[Niu 2010] Niu, D.; Zhou, X.X.; Yuan, T.Y.; Lin, Z.W.; Ruan, H.; Li, W.F. Effect of the C-terminal domains and terminal residues of catalytic domain on enzymatic activity and thermostability of lichenase from Clostridium thermocellum (2010), Biotechnol. Lett., 32, 963-967.
[Abdeev 2009] Abdeev, R.M.; Abdeeva, I.A.; Bruskin, S.S.; Musiychuk, K.A.; Goldenkova-Pavlova, I.V.; Piruzian, E.S. Bacterial thermostable beta-glucanases as a tool for plant functional genomics (2009), Gene, 436, 81-89.
[Hong 2009] Hong, M.R.; Kim, Y.S.; Joo, A.R.; Lee, J.K.; Kim, Y.S.; Oh, D.K. Purification and characterization of a thermostable beta-1,3-1,4-glucanase from Laetiporus sulphureus var. miniatus (2009), J. Microbiol. Biotechnol., 19, 818-822.
[Akiyama 2009] Akiyama, T.; Jin, S.; Yoshida, M.; Hoshino, T.; Opassiri, R.; Ketudat Cairns, J.R. Expression of an endo-(1,3;1,4)-beta-glucanase in response to wounding, methyl jasmonate, abscisic acid and ethephon in rice seedlings (2009), J. Plant Physiol., 166, 1814-1825.
[Hua 2010] Hua, C.; Yan, Q.; Jiang, Z.; Li, Y.; Katrolia, P. High-level expression of a specific beta-1,3-1,4-glucanase from the thermophilic fungus Paecilomyces thermophila in Pichia pastoris (2010), Appl. Microbiol. Biotechnol., 88, 509-518.
[Huang 2012] Huang, J.W.; Cheng, Y.S.; Ko, T.P.; Lin, C.Y.; Lai, H.L.; Chen, C.C.; Ma, Y.; Zheng, Y.; Huang, C.H.; Zou, P.; Liu, J.R.; Guo, R.T. Rational design to improve thermostability and specific activity of the truncated Fibrobacter succinogenes 1,3-1,4-beta-D-glucanase (2012), Appl. Microbiol. Biotechnol., 94, 111-121.
[Sun 2011] Sun, J.; Wang, H.; Lv, W.; Ma, C.; Lou, Z.; Dai, Y. Construction and characterization of a fusion beta-1,3-1,4-glucanase to improve hydrolytic activity and thermostability (2011), Biotechnol. Lett., 33, 2193-2199.
[Jung 2010] Jung, Y.J.; Lee, Y.S.; Park, I.H.; Chandra, M.S.; Kim, K.K.; Choi, Y.L. Molecular cloning, purification and characterization of thermostable beta-1,3-1,4 glucanase from Bacillus subtilis A8-8 (2010), Indian J. Biochem. Biophys., 47, 203-210.
[Chang 2011] Chang, L.; Ding, M.; Bao, L.; Chen, Y.; Zhou, J.; Lu, H. Characterization of a bifunctional xylanase/endoglucanase from yak rumen microorganisms (2011), Appl. Microbiol. Biotechnol., 90, 1933-1942.
[Zhang 2014] Zhang, L.; Zhao, P.; Chen, C.C.; Huang, C.H.; Ko, T.P.; Zheng, Y.; Guo, R.T. Preliminary X-ray diffraction analysis of a thermophilic beta-1,3-1,4-glucanase from Clostridium thermocellum (2014), Acta Crystallogr. Sect. F, 70, 946-948.
[van Lieshout 2012] van Lieshout, J.F.; Perez Gutierrez, O.N.; Vroom, W.; Planas, A.; de Vos, W.M.; van der Oost, J.; Koutsopoulos, S. Thermal stabilization of an endoglucanase by cyclization (2012), Appl. Biochem. Biotechnol., 167, 2039-2053.
[Hung 2012] Hung, Y.L.; Chen, H.J.; Liu, J.C.; Chen, Y.C. Catalytic efficiency diversification of duplicate beta-1,3-1,4-glucanases from Neocallimastix patriciarum J11 (2012), Appl. Environ. Microbiol., 78, 4294-4300.
[Cheng 2014a] Cheng, Y.S.; Huang, C.H.; Chen, C.C.; Huang, T.Y.; Ko, T.P.; Huang, J.W.; Wu, T.H.; Liu, J.R.; Guo, R.T. Structural and mutagenetic analyses of a 1,3-1,4-beta-glucanase from Paecilomyces thermophila (2014), Biochim. Biophys. Acta, 1844, 366-373.
[Tyurin 2015] Tyurin, A.; Sadovskaya, N.; Nikiforova, K.; Mustafaev, O.; Komakhin, R.; Fadeev, V.; Goldenkova-Pavlova, I. Clostridium thermocellum thermostable lichenase with circular permutations and modifications in the N-terminal region retains its activity and thermostability (2015), Biochim. Biophys. Acta, 1854, 10-19.
[Masilamani 2013] Masilamani, R.; Sharma, O.P.; Muthuvel, S.K.; Natarajan, S. Cloning, expression of beta-1,3-1,4 glucanase from Bacillus subtilis SU40 and the effect of calcium ion on the stability of recombinant enzyme: in vitro and in silico analysis (2013), Bioinformation, 9, 958-962.
[Kiemle 2014] Kiemle, S.; Zhang, X.; Esker, A.; Toriz, G.; Gatenholm, P.; Cosgrove, D. Role of (1,3)(1,4)-beta-glucan in cell walls: interaction with cellulose (2014), Biomacromolecules, 15, 1727-1736.
[Kim 2013] Kim, Y.R.; Kim, E.Y.; Lee, J.M.; Kim, J.K.; Kong, I.S. Characterisation of a novel Bacillus sp. SJ-10 beta-1,3-1,4-glucanase isolated from jeotgal, a traditional Korean fermented fish (2013), Bioprocess Biosyst. Eng., 36, 721-727.
[Niu 2014] Niu, C.; Zhu, L.; Wang, J.; Li, Q. Simultaneous enhanced catalytic activity and thermostability of a 1,3-1,4-beta-glucanase from Bacillus amyloliqueformis by chemical modification of lysine residues (2014), Biotechnol. Lett., 36, 2453-2460.
[Cheng 2014b] Cheng, R.; Xu, L.; Wang, S.; Wang, Y.; Zhang, J. Recombinant expression and characterization of an acid-, alkali- and salt-tolerant beta-1,3-1,4-glucanase from Paenibacillus sp. S09 (2014), Biotechnol. Lett., 36, 797-803.
[Na 2015] Na, H.B.; Jung, W.K.; Jeong, Y.S.; Kim, H.J.; Kim, S.K.; Kim, J.; Yun, H.D.; Lee, J.K.; Kim, H. Characterization of a GH family 8 beta-1,3-1,4-glucanase with distinctive broad substrate specificity from Paenibacillus sp. X4 (2015), Biotechnol. Lett., 37, 643-655.
[Elgharbi 2013] Elgharbi, F.; Hmida-Sayari, A.; Sahnoun, M.; Kammoun, R.; Jlaeil, L.; Hassairi, H.; Bejar, S. Purification and biochemical characterization of a novel thermostable lichenase from Aspergillus niger US368 (2013), Carbohydr. Polym., 98, 967-975.
[Tang 2012] Tang, Y.; Yang, S.; Yan, Q.; Zhou, P.; Cui, J.; Jiang, Z. Purification and characterization of a novel beta-1,3-1,4-glucanase (lichenase) from thermophilic Rhizomucor miehei with high specific activity and its gene sequence (2012), J. Agric. Food Chem., 60, 2354-2361.
[Labourel 2014] Labourel, A.; Jam, M.; Jeudy, A.; Hehemann, J.H.; Czjzek, M.; Michel, G. The beta-glucanase ZgLamA from Zobellia galactanivorans evolved a bent active site adapted for efficient degradation of algal laminarin (2014), J. Biol. Chem., 289, 2027-2042.
[Jia 2012] Jia, H.; Li, Y.; Liu, Y.; Yan, Q.; Yang, S.; Jiang, Z. Engineering a thermostable beta-1,3-1,4-glucanase from Paecilomyces thermophila to improve catalytic efficiency at acidic pH (2012), J. Biotechnol., 159, 50-55.
[Kim 2014] Kim, S.Y.; Oh, D.B.; Kwon, O. Characterization of a lichenase isolated from soil metagenome (2014), J. Microbiol. Biotechnol., 24, 1699-1706.
[Chaari 2012] Chaari, F.; Bhiri, F.; Blibech, M.; Maktouf, S.; Ellouz-Chaabouni, S.; Ellouz-Ghorbel, R. Potential application of two thermostable lichenases from a newly isolated Bacillus licheniformis UEB CF: purification and characterization (2012), Process Biochem., 47, 509-516.
[Chaari 2014] Chaari, F.; Belghith-Fendri, L.; Blibech, M.; Driss, D.; Ellouzi, S.; Sameh, M.; Ellouz-Chaabouni, S. Biochemical characterization of a lichenase from Penicillium occitanis Pol6 and its potential application in the brewing industry (2014), Process Biochem., 49, 1040-1046.
[Liu 2012] Liu, W.; Lin, Y.; Jeng, W.; Chen, J.; Wang, A.; Shyur, L. Engineering of dual-functional hybrid glucanases (2012), Protein Eng. Des. Sel., 25, 771-780.
[Furtado 2013] Furtado, G.; Ribeiro, L.; Lourenzoni, M.; Ward, R. A designed bifunctional laccase/beta-1,3-1,4-glucanase enzyme shows synergistic sugar release from milled sugarcane bagasse (2013), Protein Eng. Des. Sel., 26, 15-23.
[Li 2015] Li, J.; Liu, W.; Luo, L.; Dong, D.; Liu, T.; Zhang, T.; Lu, C.; Liu, D.; Zhang, D.; Wu, H. Expression of Paenibacillus polymyxa β-1,3-1,4-glucanase in Streptomyces lydicus A01 improves its biocontrol effect against Botrytis cinerea (2015), Biol. Control., 90, 141-147.
[Lafond 2016] Lafond, M.; Sulzenbacher, G.; Freyd, T.; Henrissat, B.; Berrin, J.G.; Garron, M.L. The quaternary structure of a glycoside hydrolase dictates specificity toward beta-glucans (2016), J. Biol. Chem., 291, 7183-7194.
[Han 2017] Han, N.; Na, C.; Chai, Y.; Chen, J.; Zhang, Z.; Bai, B.; Bian, H.; Zhang, Y.; Zhu, M. Over-expression of (1,3;1,4)-beta-D-glucanase isoenzyme EII gene results in decreased (1,3;1,4)-beta-D-glucan content and increased starch level in barley grains (2017), J. Sci. Food Agric., 97, 122-127.
[Elgharbi 2017] Elgharbi, F.; Ben Hlima, H.; Ameri, R.; Bejar, S.; Hmida-Sayari, A. A trimeric and thermostable lichenase from B. pumilus US570 strain Biochemical and molecular characterization (2017), Int. J. Biol. Macromol., 95, 273-280 .
[Niu 2016a] Niu, Q.; Zhang, G.; Zhang, L.; Ma, Y.; Shi, Q.; Fu, W. Purification and characterization of a thermophilic 1,3-1,4-beta-glucanase from Bacillus methylotrophicus S2 isolated from booklice (2016), J. Biosci. Bioeng., 121, 503-508 .
[Goldenkova-Pavlova 2018] Goldenkova-Pavlova, I.V.; Tyurin, A.A.; Mustafaev, O.N. The features that distinguish lichenases from other polysaccharide-hydrolyzing enzymes and the relevance of lichenases for biotechnological applications (2018), Appl. Microbiol. Biotechnol., 102, 3951-3965 .
[Yan 2018] Yan, Q.; Yang, H.; Jiang, Z.; Liu, E.; Yang, S. A novel thermostable beta-1,3-1,4-glucanase from Thermoascus aurantiacus and its application in oligosaccharide production from oat bran (2018), Carbohydr. Res., 469, 31-37 .
[Ali 2019] Ali, B.; Yi, Z.; Fang, Y.; Chen, L.; He, K.; Liu, D.; Luo, H.; Zhao, D.; Zheng, J.; He, H.; Jin, Y.; Zhao, H. Characterization of a fungal thermostable endoglucanase from Chinese Nong-flavor daqu by metatranscriptomic method (2019), Int. J. Biol. Macromol., 121, 183-190 .
[Chaari 2019] Chaari, F.; Chaabouni, S.E. Fungal beta-1,3-1,4-glucanases production, proprieties and biotechnological applications (2019), J. Sci. Food. Agric., 99, 2657-2664 .
[Bernardi 2018] Bernardi, A.V.; de Gouvea, P.F.; Gerolamo, L.E.; Yonamine, D.K.; de Lourdes de Lima Balico, L.; Uyemura, S.A.; Dinamarco, T.M. Functional characterization of GH7 endo-1,4-beta-glucanase from Aspergillus fumigatus and its potential industrial application (2018), Protein Expr. Purif., 150, 1-11 .
[Schroeder 2018] Schroeder, C.; Burkhardt, C.; Busch, P.; Schirrmacher, G.; Claren, J.; Antranikian, G. Characterization of a theme C glycoside hydrolase family 9 endo-beta-glucanase from a biogas reactor metagenome (2018), Protein J., 37, 454-460 .
[Yuan 2020] Yuan, Y.; Zhang, X.; Zhang, H.; Wang, W.; Zhao, X.; Gao, J.; Zhou, Y. Degradative GH5 beta-1,3-1,4-glucanase PpBglu5A for glucan in Paenibacillus polymyxa KF-1 (2020), Process Biochem., 98, 183-192.